Caption: Proanthocyanidin-specific branch of phenylpropanoid biosynthetic pathway in common bean. Green highlights indicate the enzymes encoded by the late biosynthetic and transporter genes. Differential transcript expression in RD, SD and ND lines for the candidate genes are shown (legend on the inset). Inset description: S1, S2 and S3 indicate early, intermediate and mature stages of seeds and S4 represent the 50 mg seed coat used in Freixas Coutin et al., 2019 and Duwadi et al., 2018, respectively. Low, high and no available transcript values are color coded
Paper: Molecular insights into postharvest seed coat darkening in common beans: a look beyond the P gene. Nishat S. Islam, et al. Front Plant Sci. 2025;16(NA). PMC12401897, F1
Pathway figure: Proanthocyanidin-specific branch of phenylpropanoid biosynthetic pathway in common bean
